A human signalling or metabolic network element (an asterisk marks a variant)

## Definition
QH2 -- CxIII -> CytC

## Steps
(1) QH2 (Ubiquinol) is converted or moved to CytC (Cytochrome c) by CxIII (UQCRFS1+MT-CYB+CYC1+UQCRC1+UQCRC2+(UQCRHL, UQCRH)+UQCRB+UQCRQ+UQCR10+UQCR11).

## Metabolites
- Ubiquinol (C00390)
- Cytochrome c (C00524)

## Genes
- UQCRFS1; ubiquinol-cytochrome c reductase, Rieske iron-sulfur polypeptide 1 (GeneID 7386)
- CYTB; cytochrome b (GeneID 4519)
- CYC1; cytochrome c1 (GeneID 1537)
- UQCRC1; ubiquinol-cytochrome c reductase core protein 1 (GeneID 7384)
- UQCRC2; ubiquinol-cytochrome c reductase core protein 2 (GeneID 7385)
- UQCRHL; ubiquinol-cytochrome c reductase hinge protein like (GeneID 440567)
- UQCRH; ubiquinol-cytochrome c reductase hinge protein (GeneID 7388)
- UQCRB; ubiquinol-cytochrome c reductase binding protein (GeneID 7381)
- UQCRQ; ubiquinol-cytochrome c reductase complex III subunit VII (GeneID 27089)
- UQCR10; ubiquinol-cytochrome c reductase, complex III subunit X (GeneID 29796)
- UQCR11; ubiquinol-cytochrome c reductase, complex III subunit XI (GeneID 10975)

Name of this network: Electron transfer in Complex III
KEGG network element N00990, Homo sapiens
Type: Reference

## Network maps
- Mitochondrial ROS formation (cancer) (nt06252)
- Parkinson disease (nt06463)
- Huntington disease (nt06461)
- Pathways of neurodegeneration (nt06466)

## Pathways
- Oxidative phosphorylation (hsa00190)

## References
- Golpich M et al. Mitochondrial Dysfunction and Biogenesis in Neurodegenerative diseases: Pathogenesis and Treatment. CNS Neurosci Ther 23:5-22 (2017) doi:10.1111/cns.12655
- Saraste M. Oxidative phosphorylation at the fin de siecle. Science 283:1488-93 (1999) doi:10.1126/science.283.5407.1488
